MNXR122501: reaction in the MetaNetX namespace

Reaction: 4-hydroxy-2-keto-5-methyl-6-oxo-3-hexenoate (MNXM164298) + H2O (WATER) = pyruvate (MNXM23) + 2-methyl-3-oxopropanoate (MNXM305)
Mass and charge balanced.
Compounds:
- 4-hydroxy-2-keto-5-methyl-6-oxo-3-hexenoate (MNXM164298; metacycM:CPD-9159), C7H6O5, charge -2, SMILES CC(C=O)/C([O-])=C\C(=O)C(=O)[O-]
- H2O (WATER; mnx:WATER), H2O, charge 0, SMILES [H]O[H]
- pyruvate (MNXM23; chebi:15361), C3H3O3, charge -1, SMILES CC(=O)C(=O)[O-]
- 2-methyl-3-oxopropanoate (MNXM305; chebi:57700), C4H5O3, charge -1, SMILES CC(C=O)C(=O)[O-]
EC numbers: 3.7.1; 3.7.1.-

The same reaction in each source database:
- MetaCyc RXN-8824: 4-hydroxy-2-keto-5-methyl-6-oxo-3-hexenoate + H2O => methylmalonate semialdehyde + pyruvate
- ModelSEED rxn41136: H2O + 4-hydroxy-2-keto-5-methyl-6-oxo-3-hexenoate = Pyruvate + H+ + 3-Oxo-2-methylpropanoate
